Enzyme: acetyl-S-ACP:malonate ACP transferase
EC 2.3.1.187
Class: Transferases > Acyltransferases > Transferring groups other than aminoacyl groups
Systematic name: acetyl-[acyl-carrier-protein]:malonate S-[acyl-carrier-protein]transferase
Also called: acetyl-S-ACP:malonate ACP-SH transferase; acetyl-S-acyl-carrier protein:malonate acyl-carrier-protein-transferase; MdcA; MadA; ACP transferase; malonate/acetyl-CoA transferase; malonate:ACP transferase; acetyl-S-acyl carrier protein:malonate acyl carrier protein-SH transferase

## Reaction
  an acetyl-[acyl-carrier protein] + malonate = a malonyl-[acyl-carrier protein] + acetate

## Reactions in KEGG
  Acetyl-[acyl-carrier protein] + Malonate <=> Malonyl-[acyl-carrier protein] + Acetate (R08944)

## Substrates
  acetyl-[acyl-carrier protein]; malonate

## Products
  malonyl-[acyl-carrier protein]; acetate

## Comment
  This is the first step in the catalysis of malonate decarboxylation and involves the exchange of an acetyl thioester residue bound to the activated acyl-carrier protein (ACP) subunit of the malonate decarboxylase complex for a malonyl thioester residue [2]. This enzyme forms the alpha subunit of the multienzyme complexes biotin-independent malonate decarboxylase (EC 4.1.1.88) and biotin-dependent malonate decarboxylase (EC 7.2.4.4). The enzyme can also use acetyl-CoA as a substrate but more slowly [4].

## Orthologs
  malonate decarboxylase alpha subunit (mdcA, K13929)

## History
  EC 2.3.1.187 created 2008, modified 2018

## References
  Hilbi H and Dimroth P. Purification and characterization of a cytoplasmic enzyme component of the Na+-activated malonate decarboxylase system of Malonomonas rubra: acetyl-S-acyl carrier protein: malonate acyl carrier protein-SH transferase. Arch Microbiol 162:48-56 (1994) PMID:18251085
  Hoenke S et al. Sequence of a gene cluster from Klebsiella pneumoniae encoding malonate decarboxylase and expression of the enzyme in Escherichia coli. Eur J Biochem 246:530-8 (1997) PMID:9208947
  Koo JH and Kim YS. Functional evaluation of the genes involved in malonate decarboxylation by Acinetobacter calcoaceticus. Eur J Biochem 266:683-90 (1999) PMID:10561613
  Chohnan S et al. Functions of malonate decarboxylase subunits from Pseudomonas putida. Biosci Biotechnol Biochem 67:214-7 (2003) PMID:12619701
  Dimroth P and Hilbi H. Enzymic and genetic basis for bacterial growth on malonate. Mol Microbiol 25:3-10 (1997) PMID:11902724
